Pathway figure: Proposed mechanisms for the role of MC mediators in response to tumor cells
Paper: Mast Cells May Differentially Regulate Growth of Lymphoid Neoplasms by Opposite Modulation of Histamine Receptors. Sandeep Paudel, et al. Front Oncol. 2019;9:1280. PMC6881378, F11
Candidate Homo sapiens genes, from OCR of the figure and alias matching: CP, PCNA, GAL
Candidate Mus musculus genes, from OCR of the figure and alias matching: El4, H2, Cp, Pcna, Gal

Caption: Proposed mechanisms for the role of MC mediators in response to tumor cells. MC mediators may alter hematologic tumor cell survival by modulating the histamine receptor expression differentially in different tumor cell lines, thereby causing opposing effects on downstream signaling events and molecules affecting survival, apoptotic pathway, mitochondrial health, and cell cycle in these tumor cells (A) In YAC-1 tumor cells, MCs cause down regulation of histamine receptors H1R, H2R, and H4R receptor. Out of these receptors H2R (inhibited by ranitidine) and H4R (inhibited by JNJ7777120) may be further involved in growth inhibition/reduced survival of YAC-1 cells. MC mediators cause further down regulation of β-catenin pathway. the combined effects lowers the expression level of COX-2, Survivin, Bcl-2, PARP protein, and enhance caspase-3 subsequently leading to cell cycle arrest and apoptosis in tumor cells (B) In EL4 cells, MCs cause up-regulation of histamine receptors H1R, H2R, and H4R receptor. Out of these receptors H1R (inhibited by pyrilamine), H2R (inhibited by ranitidine), and H4R (inhibited by JNJ7777120) may be further involved in proliferation and increased survival of EL4 cells. MCs mediators up regulate β-catenin pathway enhancing cell growth. The combined effects increase the expression level of COX-2, Survivin, Bcl-2, and downregulatecaspase-3 subsequently leading to increased cell growth. (C) In L1210 cells MCs cause up-regulation of H1R only while H2R and H4R were not affected. Also these receptors may not be involved in growth of these cells. MC mediators do not alter β-catenin pathway subsequently leading no effect on cell growth.
